Carvedilol
Cavia porcellus, Comparative Toxicogenomics Database, MeSH D000077261

Carvedilol results in decreased activity of protein:
- ADRB1 (PMID 2437399)
